AJUBA-GFI1-HDAC3 complex
Homo sapiens, CORUM

The majority of Gfi1 repression activity is dependent upon HDAC function. However, a residual repression activity is present in inhibitor-treated samples suggesting Gfi1 and Ajuba utilize as yet unidentified non-HDAC-dependent repression mechanism(s).

Functions: negative regulation of DNA-templated transcription
Disease: It has been demonstrated that SCN (severe congenital neutropenia)-associated mutations in GFI1 generate dominant-negative-acting proteins (GFI1N382S), which selectively deprepress GFI1 target genes such as CSF1. A SNAG domain mutant protein (Gfi1P2A) also functioned in a dominant negative manner;however, a protein with both mutations (Gfi1P2A N382S) lacked dominant negative activity.
Cell line: Jurkat T cell nuclear extracts
Purification: coimmunoprecipitation; molecular sieving
Reference: PMID 18805794

Subunits (3):
- AJUBA (ajuba LIM protein): LIM domain-containing protein ajuba
- GFI1 (growth factor independent 1 transcriptional repressor): Zinc finger protein Gfi-1
- HDAC3 (histone deacetylase 3): Histone deacetylase 3
